MNXR119049: flavonol synthase

Reaction: 2-oxoglutarate (MNXM1368744) + (R)-naringenin (MNXM31666) + O2 (MNXM735438) = CO2 (MNXM13) + (2S,3S)-3,5,7-Trihydroxy-2-(4-hydroxyphenyl)-2,3-dihydro-4H-chromen-4-one (MNXM148561) + succinate (MNXM25)
Mass and charge balanced.
EC numbers: 1.14.20.6 (flavonol synthase)

The same reaction in each source database:
- MetaCyc RXN-14981: (2R)-naringenin + 2-oxoglutarate + dioxygen => (-)-dihydrokaempferol + succinate + CO2
- ModelSEED rxn43440: O2 + 2-Oxoglutarate + (2R)-4',5,7-trihydroxyflavan-4-one = CO2 + Succinate + (-)-dihydrokaempferol
